Reaction: xanthosine + EG11146-MONOMER = CPLX0-7681
Not balanced or not checked.
Compounds:
- xanthosine (MNXM1103769; chebi:18107), C10H12N4O6, charge 0, SMILES O=C1NC(=O)C2=C(N1)N([C@@H]1O[C@H](CO)[C@@H](O)[C@H]1O)C=N2
- EG11146-MONOMER (MNXM511680; seedM:cpd29225)
- CPLX0-7681 (MNXM507141; seedM:cpd29132)

The same reaction in each source database:
- ModelSEED: Xanthosine + EG11146-MONOMER = CPLX0-7681

Names: RXN0-5358.c

Source identifiers: ModelSEED rxn28709
MetaNetX MNXR178452
